The Mitochondrial Permeability Transition Pore (mPTP) Family (TC 1.A.129)

Transporter Classification Database family. Class 1: Channels/Pores; subclass 1.A: α-Type Channels.

The Mitochondrial Permeability Transition Pore (mPTP) Family

The mitochondrial permeability transition (mPT) is a phenomenon that abruptly causes the flux of low molecular weight solutes (molecular weight up to 1,500 Da) across the generally impermeable inner mitochondrial membrane. The mPT is mediated by the so-called mitochondrial permeability transition pore (mPTP), a supramolecular entity assembled at the interface of the inner and outer mitochondrial membranes (Bonora et al. 2022). In contrast to mitochondrial outer membrane permeabilization, which mostly activates apoptosis, mPT can trigger different cellular responses, from the physiological regulation of mitophagy to the activation of apoptosis or necrosis. Although there are several molecular candidates for the mPTP, its molecular nature remains contentious. Experimental evidence has highlighted mitochondrial F1Fo ATP synthase (TC# 3.A.2) as a participant in mPTP formation, although a molecular model for its transition to the mPTP is still lacking. The resolution of the F1Fo ATP synthase structure by cryogenic EM led to a model for mPTP gating. The elusive molecular nature of the mPTP is now being clarified, marking a turning point for understanding mitochondrial biology and its pathophysiological ramifications. Bonora et al. 2022 provide an up-to-date (2022) reference for an understanding of the mammalian mPTP and its cellular functions. Current insights have been obtained into the molecular mechanisms of mPT from studies in vivo or in artificial membranes - on mPTP activity and functions. The contribution of the mPTP to human disease has also been considered (Bonora et al. 2022). Thirty protein constituents and modifiers of the mPTP (see TC#s 1.A.14, 1.B.8, 2.A.29, 3.A.2, etc.) have been tabulated (Bonora et al. 2022). The mitochondrial permeability transition is a phenomenon that can be broadly defined as an increase in the permeability of the mitochondrial inner membrane (Bernardi and Pavlov 2022). Formation of the mitochondrial permeability transition pore (mPTP) is thought to require both ATP synthase and adenine nucleotide translocase (ANT). However, ANT can form the pore independently from the C subunit but still requires the presence of other components of ATP synthase (Neginskaya et al. 2023). Mitochondrial DNA release via the mitochondrial permeability transition pore activates the cGAS-STING pathway, exacerbating inflammation in acute Kawasaki disease (Wei et al. 2024).

A regulatory role for Cyclophilin D (CypD), in modulating the sensitivity of the pore to opening has been established (Dumbali and Wenzel 2022). A host of endogenous molecules trigger flux characteristic of mPT, including positive regulators such as calcium ions, reactive oxygen species, inorganic phosphate, and fatty acids. Conductance of the pore has been described as low or high, and reversibility of pore opening appears to correspond with the relative abundance of negative regulators of mPT such as adenine nucleotides, hydrogen ion, and divalent cations that compete for calcium-binding sites in the mPTP. Models suggest that distinct pores could be responsible for differing reversibility and conductance depending upon cellular context. Indeed, irreversible propagation of mPT inevitably leads to collapse of the transmembrane potential, arrest of ATP synthesis, mitochondrial swelling, and cell death (Dumbali and Wenzel 2022). Rotenone inhibits formation of the mPTP by binding to and inhibiting the NADH dehydrogenase (Complex I) (Morkuniene et al. 2022). Cancer can be combated by triggering non-canonical mitochondrial permeability transition-driven necrosis through reactive oxygen species induction (Xiao et al. 2023). The mitochondrial permeability transition may play a role in bone metabolism and aging (Sautchuk et al. 2023). The mPTP is inhibited by microcystin of Microcystis aeruginosa (TC# 4.C.1.1.19) (Liu et al. 2011). Sulfide quinone oxidoreductase contributes to voltage sensing of the mitochondrial permeability transition pore (Griffiths et al. 2024). Two compounds that appear to inhibit the mPTP are cyclosporin A and seco-cycline D, the latter being more potent (Kubota-Sakashita et al. 2024). Triazaspiro[4.5]decan-2-one derivatives are mitochondrial permeability transition pore inhibitors (Albanese et al. 2025).